Glycerolipid metabolism in Saccharomyces cerevisiae S288C (part 2 of 3)
Subsystem of yeast-GEM, a genome-scale metabolic model of Saccharomyces cerevisiae S288C, version 9.1.1. It holds 364 reactions and 29 genes.

112. PC (1-16:0, 2-16:1) diacylglycerol (1-18:0, 2-18:1) acyltransferase, ER membrane (r_2996), EC 2.3.1.158
   diglyceride (1-18:0, 2-18:1) + phosphatidylcholine (1-16:0, 2-16:1) ⇌ triglyceride (1-18:0, 2-18:1, 3-16:1) + 1-acylglycerophosphocholine (16:0)  (endoplasmic reticulum membrane)
   Genes: LRO1 [YNR008W]
   Evidence: PMID 22345606

113. PC (1-16:1, 2-16:1) diacylglycerol (1-18:0, 2-18:1) acyltransferase, ER membrane (r_2997), EC 2.3.1.158
   diglyceride (1-18:0, 2-18:1) + phosphatidylcholine (1-16:1, 2-16:1) ⇌ triglyceride (1-18:0, 2-18:1, 3-16:1) + 1-acylglycerophosphocholine (16:1)  (endoplasmic reticulum membrane)
   Genes: LRO1 [YNR008W]
   Evidence: PMID 22345606

114. PC (1-18:1, 2-16:1) diacylglycerol (1-18:0, 2-18:1) acyltransferase, ER membrane (r_2999), EC 2.3.1.158
   diglyceride (1-18:0, 2-18:1) + phosphatidylcholine (1-18:1, 2-16:1) ⇌ triglyceride (1-18:0, 2-18:1, 3-16:1) + 1-acylglycerophosphocholine (18:1)  (endoplasmic reticulum membrane)
   Genes: LRO1 [YNR008W]
   Evidence: PMID 22345606

115. PC (1-18:1, 2-18:1) diacylglycerol (1-18:0, 2-18:1) acyltransferase, ER membrane (r_3003), EC 2.3.1.158
   diglyceride (1-18:0, 2-18:1) + phosphatidylcholine (1-18:1, 2-18:1) ⇌ triglyceride (1-18:0, 2-18:1, 3-18:1) + 1-acylglycerophosphocholine (18:1)  (endoplasmic reticulum membrane)
   Genes: LRO1 [YNR008W]
   Evidence: PMID 22345606

116. PE (1-16:0, 2-18:1) diacylglycerol (1-18:0, 2-18:1) acyltransferase, ER membrane (r_2936), EC 2.3.1.158
   diglyceride (1-18:0, 2-18:1) + phosphatidylethanolamine (1-16:0, 2-18:1) ⇌ triglyceride (1-18:0, 2-18:1, 3-18:1) + 1-acylglycerophosphoethanolamine (16:0)  (endoplasmic reticulum membrane)
   Genes: LRO1 [YNR008W]
   Evidence: PMID 22345606

117. PE (1-16:1, 2-18:1) diacylglycerol (1-18:0, 2-18:1) acyltransferase, ER membrane (r_2937), EC 2.3.1.158
   diglyceride (1-18:0, 2-18:1) + phosphatidylethanolamine (1-16:1, 2-18:1) ⇌ triglyceride (1-18:0, 2-18:1, 3-18:1) + 1-acylglycerophosphoethanolamine (16:1)  (endoplasmic reticulum membrane)
   Genes: LRO1 [YNR008W]
   Evidence: PMID 22345606

118. PE (1-18:0, 2-18:1) diacylglycerol (1-18:0, 2-18:1) acyltransferase, ER membrane (r_2938), EC 2.3.1.158
   diglyceride (1-18:0, 2-18:1) + phosphatidylethanolamine (1-18:0, 2-18:1) ⇌ triglyceride (1-18:0, 2-18:1, 3-18:1) + 1-acylglycerophosphoethanolamine (18:0)  (endoplasmic reticulum membrane)
   Genes: LRO1 [YNR008W]
   Evidence: PMID 22345606

119. PE (1-18:1, 2-18:1) diacylglycerol (1-18:0, 2-18:1) acyltransferase, ER membrane (r_2939), EC 2.3.1.158
   diglyceride (1-18:0, 2-18:1) + phosphatidylethanolamine (1-18:1, 2-18:1) ⇌ triglyceride (1-18:0, 2-18:1, 3-18:1) + 1-acylglycerophosphoethanolamine (18:1)  (endoplasmic reticulum membrane)
   Genes: LRO1 [YNR008W]
   Evidence: PMID 22345606

120. PC (1-16:0, 2-18:1) diacylglycerol (1-18:0, 2-18:1) acyltransferase, ER membrane (r_3000), EC 2.3.1.158
   diglyceride (1-18:0, 2-18:1) + phosphatidylcholine (1-16:0, 2-18:1) ⇌ triglyceride (1-18:0, 2-18:1, 3-18:1) + 1-acylglycerophosphocholine (16:0)  (endoplasmic reticulum membrane)
   Genes: LRO1 [YNR008W]
   Evidence: PMID 22345606

121. PC (1-16:1, 2-18:1) diacylglycerol (1-18:0, 2-18:1) acyltransferase, ER membrane (r_3001), EC 2.3.1.158
   diglyceride (1-18:0, 2-18:1) + phosphatidylcholine (1-16:1, 2-18:1) ⇌ triglyceride (1-18:0, 2-18:1, 3-18:1) + 1-acylglycerophosphocholine (16:1)  (endoplasmic reticulum membrane)
   Genes: LRO1 [YNR008W]
   Evidence: PMID 22345606

122. PC (1-18:0, 2-18:1) diacylglycerol (1-18:0, 2-18:1) acyltransferase, ER membrane (r_3002), EC 2.3.1.158
   diglyceride (1-18:0, 2-18:1) + phosphatidylcholine (1-18:0, 2-18:1) ⇌ triglyceride (1-18:0, 2-18:1, 3-18:1) + 1-acylglycerophosphocholine (18:0)  (endoplasmic reticulum membrane)
   Genes: LRO1 [YNR008W]
   Evidence: PMID 22345606

123. PC (1-18:0, 2-16:1) diacylglycerol (1-18:1, 2-18:1) acyltransferase, ER membrane (r_3006), EC 2.3.1.158
   diglyceride (1-18:1, 2-18:1) + phosphatidylcholine (1-18:0, 2-16:1) ⇌ triglyceride (1-18:1, 2-18:1, 3-16:1) + 1-acylglycerophosphocholine (18:0)  (endoplasmic reticulum membrane)
   Genes: LRO1 [YNR008W]
   Evidence: PMID 22345606

124. PE (1-16:0, 2-16:1) diacylglycerol (1-18:1, 2-18:1) acyltransferase, ER membrane (r_2940), EC 2.3.1.158
   diglyceride (1-18:1, 2-18:1) + phosphatidylethanolamine (1-16:0, 2-16:1) ⇌ triglyceride (1-18:1, 2-18:1, 3-16:1) + 1-acylglycerophosphoethanolamine (16:0)  (endoplasmic reticulum membrane)
   Genes: LRO1 [YNR008W]
   Evidence: PMID 22345606

125. PE (1-16:1, 2-16:1) diacylglycerol (1-18:1, 2-18:1) acyltransferase, ER membrane (r_2941), EC 2.3.1.158
   diglyceride (1-18:1, 2-18:1) + phosphatidylethanolamine (1-16:1, 2-16:1) ⇌ triglyceride (1-18:1, 2-18:1, 3-16:1) + 1-acylglycerophosphoethanolamine (16:1)  (endoplasmic reticulum membrane)
   Genes: LRO1 [YNR008W]
   Evidence: PMID 22345606

126. PE (1-18:0, 2-16:1) diacylglycerol (1-18:1, 2-18:1) acyltransferase, ER membrane (r_2942), EC 2.3.1.158
   diglyceride (1-18:1, 2-18:1) + phosphatidylethanolamine (1-18:0, 2-16:1) ⇌ triglyceride (1-18:1, 2-18:1, 3-16:1) + 1-acylglycerophosphoethanolamine (18:0)  (endoplasmic reticulum membrane)
   Genes: LRO1 [YNR008W]
   Evidence: PMID 22345606

127. PE (1-18:1, 2-16:1) diacylglycerol (1-18:1, 2-18:1) acyltransferase, ER membrane (r_2943), EC 2.3.1.158
   diglyceride (1-18:1, 2-18:1) + phosphatidylethanolamine (1-18:1, 2-16:1) ⇌ triglyceride (1-18:1, 2-18:1, 3-16:1) + 1-acylglycerophosphoethanolamine (18:1)  (endoplasmic reticulum membrane)
   Genes: LRO1 [YNR008W]
   Evidence: PMID 22345606

128. PC (1-16:0, 2-16:1) diacylglycerol (1-18:1, 2-18:1) acyltransferase, ER membrane (r_3004), EC 2.3.1.158
   diglyceride (1-18:1, 2-18:1) + phosphatidylcholine (1-16:0, 2-16:1) ⇌ triglyceride (1-18:1, 2-18:1, 3-16:1) + 1-acylglycerophosphocholine (16:0)  (endoplasmic reticulum membrane)
   Genes: LRO1 [YNR008W]
   Evidence: PMID 22345606

129. PC (1-16:1, 2-16:1) diacylglycerol (1-18:1, 2-18:1) acyltransferase, ER membrane (r_3005), EC 2.3.1.158
   diglyceride (1-18:1, 2-18:1) + phosphatidylcholine (1-16:1, 2-16:1) ⇌ triglyceride (1-18:1, 2-18:1, 3-16:1) + 1-acylglycerophosphocholine (16:1)  (endoplasmic reticulum membrane)
   Genes: LRO1 [YNR008W]
   Evidence: PMID 22345606

130. PC (1-18:1, 2-16:1) diacylglycerol (1-18:1, 2-18:1) acyltransferase, ER membrane (r_3007), EC 2.3.1.158
   diglyceride (1-18:1, 2-18:1) + phosphatidylcholine (1-18:1, 2-16:1) ⇌ triglyceride (1-18:1, 2-18:1, 3-16:1) + 1-acylglycerophosphocholine (18:1)  (endoplasmic reticulum membrane)
   Genes: LRO1 [YNR008W]
   Evidence: PMID 22345606

131. PC (1-18:1, 2-18:1) diacylglycerol (1-18:1, 2-18:1) acyltransferase, ER membrane (r_3011), EC 2.3.1.158
   diglyceride (1-18:1, 2-18:1) + phosphatidylcholine (1-18:1, 2-18:1) ⇌ triglyceride (1-18:1, 2-18:1, 3-18:1) + 1-acylglycerophosphocholine (18:1)  (endoplasmic reticulum membrane)
   Genes: LRO1 [YNR008W]
   Evidence: PMID 22345606

132. PE (1-16:0, 2-18:1) diacylglycerol (1-18:1, 2-18:1) acyltransferase, ER membrane (r_2944), EC 2.3.1.158
   diglyceride (1-18:1, 2-18:1) + phosphatidylethanolamine (1-16:0, 2-18:1) ⇌ triglyceride (1-18:1, 2-18:1, 3-18:1) + 1-acylglycerophosphoethanolamine (16:0)  (endoplasmic reticulum membrane)
   Genes: LRO1 [YNR008W]
   Evidence: PMID 22345606

133. PE (1-16:1, 2-18:1) diacylglycerol (1-18:1, 2-18:1) acyltransferase, ER membrane (r_2945), EC 2.3.1.158
   diglyceride (1-18:1, 2-18:1) + phosphatidylethanolamine (1-16:1, 2-18:1) ⇌ triglyceride (1-18:1, 2-18:1, 3-18:1) + 1-acylglycerophosphoethanolamine (16:1)  (endoplasmic reticulum membrane)
   Genes: LRO1 [YNR008W]
   Evidence: PMID 22345606

134. PE (1-18:0, 2-18:1) diacylglycerol (1-18:1, 2-18:1) acyltransferase, ER membrane (r_2946), EC 2.3.1.158
   diglyceride (1-18:1, 2-18:1) + phosphatidylethanolamine (1-18:0, 2-18:1) ⇌ triglyceride (1-18:1, 2-18:1, 3-18:1) + 1-acylglycerophosphoethanolamine (18:0)  (endoplasmic reticulum membrane)
   Genes: LRO1 [YNR008W]
   Evidence: PMID 22345606

135. PE (1-18:1, 2-18:1) diacylglycerol (1-18:1, 2-18:1) acyltransferase, ER membrane (r_2947), EC 2.3.1.158
   diglyceride (1-18:1, 2-18:1) + phosphatidylethanolamine (1-18:1, 2-18:1) ⇌ triglyceride (1-18:1, 2-18:1, 3-18:1) + 1-acylglycerophosphoethanolamine (18:1)  (endoplasmic reticulum membrane)
   Genes: LRO1 [YNR008W]
   Evidence: PMID 22345606

136. PC (1-16:0, 2-18:1) diacylglycerol (1-18:1, 2-18:1) acyltransferase, ER membrane (r_3008), EC 2.3.1.158
   diglyceride (1-18:1, 2-18:1) + phosphatidylcholine (1-16:0, 2-18:1) ⇌ triglyceride (1-18:1, 2-18:1, 3-18:1) + 1-acylglycerophosphocholine (16:0)  (endoplasmic reticulum membrane)
   Genes: LRO1 [YNR008W]
   Evidence: PMID 22345606

137. PC (1-16:1, 2-18:1) diacylglycerol (1-18:1, 2-18:1) acyltransferase, ER membrane (r_3009), EC 2.3.1.158
   diglyceride (1-18:1, 2-18:1) + phosphatidylcholine (1-16:1, 2-18:1) ⇌ triglyceride (1-18:1, 2-18:1, 3-18:1) + 1-acylglycerophosphocholine (16:1)  (endoplasmic reticulum membrane)
   Genes: LRO1 [YNR008W]
   Evidence: PMID 22345606

138. PC (1-18:0, 2-18:1) diacylglycerol (1-18:1, 2-18:1) acyltransferase, ER membrane (r_3010), EC 2.3.1.158
   diglyceride (1-18:1, 2-18:1) + phosphatidylcholine (1-18:0, 2-18:1) ⇌ triglyceride (1-18:1, 2-18:1, 3-18:1) + 1-acylglycerophosphocholine (18:0)  (endoplasmic reticulum membrane)
   Genes: LRO1 [YNR008W]
   Evidence: PMID 22345606

139. diacylglycerol acyltransferase (1-16:0, 2-16:1, 3-18:0), ER membrane (r_2384), EC 2.3.1.20, 2.3.1.22, 2.3.1.26
   stearoyl-CoA + diglyceride (1-16:0, 2-16:1) → CoA + triglyceride (1-16:0, 2-16:1, 3-18:0)  (endoplasmic reticulum membrane)
   Genes: ARE1 [YCR048W] or ARE2 [YNR019W] or DGA1 [YOR245C]
   Evidence: PMID 22345606

140. diacylglycerol acyltransferase (1-16:0, 2-16:1, 3-18:1), ER membrane (r_2392), EC 2.3.1.20, 2.3.1.22, 2.3.1.26
   oleoyl-CoA + diglyceride (1-16:0, 2-16:1) → CoA + triglyceride (1-16:0, 2-16:1, 3-18:1)  (endoplasmic reticulum membrane)
   Genes: ARE1 [YCR048W] or ARE2 [YNR019W] or DGA1 [YOR245C]
   Evidence: PMID 22345606

141. 1-acyl-sn-glycerol-3-phosphate acyltransferase (1-16:0, 2-18:1), ER membrane (r_2333), EC 2.3.1.23, 2.3.1.51
   oleoyl-CoA + 1-acyl-sn-glycerol 3-phosphate (16:0) → CoA + phosphatidate (1-16:0, 2-18:1)  (endoplasmic reticulum membrane)
   Genes: ALE1 [YOR175C] or LOA1 [YPR139C]
   Evidence: PMID 22345606

142. PA phosphatase (1-16:0, 2-18:1), ER membrane (r_2345), EC 3.1.3.4
   H2O + phosphatidate (1-16:0, 2-18:1) → 2 H+ + phosphate + diglyceride (1-16:0, 2-18:1)  (endoplasmic reticulum membrane)
   Genes: PAH1 [YMR165C]
   Evidence: PMID 22345606
   Note: model.S(1281,1037) curated (PR #222)

143. diacylglycerol acyltransferase (1-16:0, 2-18:1, 3-16:0), ER membrane (r_2369), EC 2.3.1.20, 2.3.1.22, 2.3.1.26
   palmitoyl-CoA + diglyceride (1-16:0, 2-18:1) → CoA + triglyceride (1-16:0, 2-18:1, 3-16:0)  (endoplasmic reticulum membrane)
   Genes: ARE1 [YCR048W] or ARE2 [YNR019W] or DGA1 [YOR245C]
   Evidence: PMID 22345606

144. diacylglycerol acyltransferase (1-16:0, 2-18:1, 3-16:1), ER membrane (r_2377), EC 2.3.1.20, 2.3.1.22, 2.3.1.26
   palmitoleoyl-CoA(4-) + diglyceride (1-16:0, 2-18:1) → CoA + triglyceride (1-16:0, 2-18:1, 3-16:1)  (endoplasmic reticulum membrane)
   Genes: ARE1 [YCR048W] or ARE2 [YNR019W] or DGA1 [YOR245C]
   Evidence: PMID 22345606

145. diacylglycerol acyltransferase (1-16:0, 2-18:1, 3-18:0), ER membrane (r_2385), EC 2.3.1.20, 2.3.1.22, 2.3.1.26
   stearoyl-CoA + diglyceride (1-16:0, 2-18:1) → CoA + triglyceride (1-16:0, 2-18:1, 3-18:0)  (endoplasmic reticulum membrane)
   Genes: ARE1 [YCR048W] or ARE2 [YNR019W] or DGA1 [YOR245C]
   Evidence: PMID 22345606

146. diacylglycerol acyltransferase (1-16:0, 2-18:1, 3-18:1), ER membrane (r_2393), EC 2.3.1.20, 2.3.1.22, 2.3.1.26
   oleoyl-CoA + diglyceride (1-16:0, 2-18:1) → CoA + triglyceride (1-16:0, 2-18:1, 3-18:1)  (endoplasmic reticulum membrane)
   Genes: ARE1 [YCR048W] or ARE2 [YNR019W] or DGA1 [YOR245C]
   Evidence: PMID 22345606

147. glycerol-3-phosphate acyltransferase (16:1), ER membrane (r_2309), EC 2.3.1.15, 2.3.1.42
   2 H+ + palmitoleoyl-CoA(4-) + glycerol 3-phosphate → CoA + 1-acyl-sn-glycerol 3-phosphate (16:1)  (endoplasmic reticulum membrane)
   Genes: SCT1 [YBL011W] or GPT2 [YKR067W]
   Evidence: PMID 22345606
   Note: model.S(1281,1001) curated (PR #222)

148. 1-acyl-sn-glycerol-3-phosphate acyltransferase (1-16:1, 2-16:1), ER membrane (r_2334), EC 2.3.1.23, 2.3.1.51
   palmitoleoyl-CoA(4-) + 1-acyl-sn-glycerol 3-phosphate (16:1) → CoA + phosphatidate (1-16:1, 2-16:1)  (endoplasmic reticulum membrane)
   Genes: ALE1 [YOR175C]
   Evidence: PMID 22345606

149. PA phosphatase (1-16:1, 2-16:1), ER membrane (r_2346), EC 3.1.3.4
   H2O + phosphatidate (1-16:1, 2-16:1) → 2 H+ + phosphate + diglyceride (1-16:1, 2-16:1)  (endoplasmic reticulum membrane)
   Genes: PAH1 [YMR165C]
   Evidence: PMID 22345606
   Note: model.S(1281,1038) curated (PR #222)

150. diacylglycerol acyltransferase (1-16:1, 2-16:1, 3-16:0), ER membrane (r_2370), EC 2.3.1.20, 2.3.1.22, 2.3.1.26
   palmitoyl-CoA + diglyceride (1-16:1, 2-16:1) → CoA + triglyceride (1-16:1, 2-16:1, 3-16:0)  (endoplasmic reticulum membrane)
   Genes: ARE1 [YCR048W] or ARE2 [YNR019W] or DGA1 [YOR245C]
   Evidence: PMID 22345606

151. diacylglycerol acyltransferase (1-16:1, 2-16:1, 3-16:1), ER membrane (r_2378), EC 2.3.1.20, 2.3.1.22, 2.3.1.26
   palmitoleoyl-CoA(4-) + diglyceride (1-16:1, 2-16:1) → CoA + triglyceride (1-16:1, 2-16:1, 3-16:1)  (endoplasmic reticulum membrane)
   Genes: ARE1 [YCR048W] or ARE2 [YNR019W] or DGA1 [YOR245C]
   Evidence: PMID 22345606

152. diacylglycerol acyltransferase (1-16:1, 2-16:1, 3-18:0), ER membrane (r_2386), EC 2.3.1.20, 2.3.1.22, 2.3.1.26
   stearoyl-CoA + diglyceride (1-16:1, 2-16:1) → CoA + triglyceride (1-16:1, 2-16:1, 3-18:0)  (endoplasmic reticulum membrane)
   Genes: ARE1 [YCR048W] or ARE2 [YNR019W] or DGA1 [YOR245C]
   Evidence: PMID 22345606

153. diacylglycerol acyltransferase (1-16:1, 2-16:1, 3-18:1), ER membrane (r_2394), EC 2.3.1.20, 2.3.1.22, 2.3.1.26
   oleoyl-CoA + diglyceride (1-16:1, 2-16:1) → CoA + triglyceride (1-16:1, 2-16:1, 3-18:1)  (endoplasmic reticulum membrane)
   Genes: ARE1 [YCR048W] or ARE2 [YNR019W] or DGA1 [YOR245C]
   Evidence: PMID 22345606

154. 1-acyl-sn-glycerol-3-phosphate acyltransferase (1-16:1, 2-18:1), ER membrane (r_2335), EC 2.3.1.23, 2.3.1.51
   oleoyl-CoA + 1-acyl-sn-glycerol 3-phosphate (16:1) → CoA + phosphatidate (1-16:1, 2-18:1)  (endoplasmic reticulum membrane)
   Genes: ALE1 [YOR175C] or LOA1 [YPR139C]
   Evidence: PMID 22345606

155. PA phosphatase (1-16:1, 2-18:1), ER membrane (r_2347), EC 3.1.3.4
   H2O + phosphatidate (1-16:1, 2-18:1) → 2 H+ + phosphate + diglyceride (1-16:1, 2-18:1)  (endoplasmic reticulum membrane)
   Genes: PAH1 [YMR165C]
   Evidence: PMID 22345606
   Note: model.S(1281,1039) curated (PR #222)

156. diacylglycerol acyltransferase (1-16:1, 2-18:1, 3-16:0), ER membrane (r_2371), EC 2.3.1.20, 2.3.1.22, 2.3.1.26
   palmitoyl-CoA + diglyceride (1-16:1, 2-18:1) → CoA + triglyceride (1-16:1, 2-18:1, 3-16:0)  (endoplasmic reticulum membrane)
   Genes: ARE1 [YCR048W] or ARE2 [YNR019W] or DGA1 [YOR245C]
   Evidence: PMID 22345606

157. diacylglycerol acyltransferase (1-16:1, 2-18:1, 3-16:1), ER membrane (r_2379), EC 2.3.1.20, 2.3.1.22, 2.3.1.26
   palmitoleoyl-CoA(4-) + diglyceride (1-16:1, 2-18:1) → CoA + triglyceride (1-16:1, 2-18:1, 3-16:1)  (endoplasmic reticulum membrane)
   Genes: ARE1 [YCR048W] or ARE2 [YNR019W] or DGA1 [YOR245C]
   Evidence: PMID 22345606

158. diacylglycerol acyltransferase (1-16:1, 2-18:1, 3-18:0), ER membrane (r_2387), EC 2.3.1.20, 2.3.1.22, 2.3.1.26
   stearoyl-CoA + diglyceride (1-16:1, 2-18:1) → CoA + triglyceride (1-16:1, 2-18:1, 3-18:0)  (endoplasmic reticulum membrane)
   Genes: ARE1 [YCR048W] or ARE2 [YNR019W] or DGA1 [YOR245C]
   Evidence: PMID 22345606

159. diacylglycerol acyltransferase (1-16:1, 2-18:1, 3-18:1), ER membrane (r_2395), EC 2.3.1.20, 2.3.1.22, 2.3.1.26
   oleoyl-CoA + diglyceride (1-16:1, 2-18:1) → CoA + triglyceride (1-16:1, 2-18:1, 3-18:1)  (endoplasmic reticulum membrane)
   Genes: ARE1 [YCR048W] or ARE2 [YNR019W] or DGA1 [YOR245C]
   Evidence: PMID 22345606

160. glycerol-3-phosphate acyltransferase (18:0), ER membrane (r_2310), EC 2.3.1.15, 2.3.1.42
   2 H+ + stearoyl-CoA + glycerol 3-phosphate → CoA + 1-acyl-sn-glycerol 3-phosphate (18:0)  (endoplasmic reticulum membrane)
   Genes: GPT2 [YKR067W]
   Evidence: PMID 22345606
   Note: model.S(1281,1002) curated (PR #222)

161. 1-acyl-sn-glycerol-3-phosphate acyltransferase (1-18:0, 2-16:1), ER membrane (r_2336), EC 2.3.1.23, 2.3.1.51
   palmitoleoyl-CoA(4-) + 1-acyl-sn-glycerol 3-phosphate (18:0) → CoA + phosphatidate (1-18:0, 2-16:1)  (endoplasmic reticulum membrane)
   Genes: ALE1 [YOR175C]
   Evidence: PMID 22345606

162. PA phosphatase (1-18:0, 2-16:1), ER membrane (r_2348), EC 3.1.3.4
   H2O + phosphatidate (1-18:0, 2-16:1) → 2 H+ + phosphate + diglyceride (1-18:0, 2-16:1)  (endoplasmic reticulum membrane)
   Genes: PAH1 [YMR165C]
   Evidence: PMID 22345606
   Note: model.S(1281,1040) curated (PR #222)

163. diacylglycerol acyltransferase (1-18:0, 2-16:1, 3-16:0), ER membrane (r_2372), EC 2.3.1.20, 2.3.1.22, 2.3.1.26
   palmitoyl-CoA + diglyceride (1-18:0, 2-16:1) → CoA + triglyceride (1-18:0, 2-16:1, 3-16:0)  (endoplasmic reticulum membrane)
   Genes: ARE1 [YCR048W] or ARE2 [YNR019W] or DGA1 [YOR245C]
   Evidence: PMID 22345606

164. diacylglycerol acyltransferase (1-18:0, 2-16:1, 3-16:1), ER membrane (r_2380), EC 2.3.1.20, 2.3.1.22, 2.3.1.26
   palmitoleoyl-CoA(4-) + diglyceride (1-18:0, 2-16:1) → CoA + triglyceride (1-18:0, 2-16:1, 3-16:1)  (endoplasmic reticulum membrane)
   Genes: ARE1 [YCR048W] or ARE2 [YNR019W] or DGA1 [YOR245C]
   Evidence: PMID 22345606

165. diacylglycerol acyltransferase (1-18:0, 2-16:1, 3-18:0), ER membrane (r_2388), EC 2.3.1.20, 2.3.1.22, 2.3.1.26
   stearoyl-CoA + diglyceride (1-18:0, 2-16:1) → CoA + triglyceride (1-18:0, 2-16:1, 3-18:0)  (endoplasmic reticulum membrane)
   Genes: ARE1 [YCR048W] or ARE2 [YNR019W] or DGA1 [YOR245C]
   Evidence: PMID 22345606

166. diacylglycerol acyltransferase (1-18:0, 2-16:1, 3-18:1), ER membrane (r_2396), EC 2.3.1.20, 2.3.1.22, 2.3.1.26
   oleoyl-CoA + diglyceride (1-18:0, 2-16:1) → CoA + triglyceride (1-18:0, 2-16:1, 3-18:1)  (endoplasmic reticulum membrane)
   Genes: ARE1 [YCR048W] or ARE2 [YNR019W] or DGA1 [YOR245C]
   Evidence: PMID 22345606

167. 1-acyl-sn-glycerol-3-phosphate acyltransferase (1-18:0, 2-18:1), ER membrane (r_2337), EC 2.3.1.23, 2.3.1.51
   oleoyl-CoA + 1-acyl-sn-glycerol 3-phosphate (18:0) → CoA + phosphatidate (1-18:0, 2-18:1)  (endoplasmic reticulum membrane)
   Genes: ALE1 [YOR175C] or LOA1 [YPR139C]
   Evidence: PMID 22345606

168. PA phosphatase (1-18:0, 2-18:1), ER membrane (r_2349), EC 3.1.3.4
   H2O + phosphatidate (1-18:0, 2-18:1) → 2 H+ + phosphate + diglyceride (1-18:0, 2-18:1)  (endoplasmic reticulum membrane)
   Genes: PAH1 [YMR165C]
   Evidence: PMID 22345606
   Note: model.S(1281,1041) curated (PR #222)

169. diacylglycerol acyltransferase (1-18:0, 2-18:1, 3-16:0), ER membrane (r_2373), EC 2.3.1.20, 2.3.1.22, 2.3.1.26
   palmitoyl-CoA + diglyceride (1-18:0, 2-18:1) → CoA + triglyceride (1-18:0, 2-18:1, 3-16:0)  (endoplasmic reticulum membrane)
   Genes: ARE1 [YCR048W] or ARE2 [YNR019W] or DGA1 [YOR245C]
   Evidence: PMID 22345606

170. diacylglycerol acyltransferase (1-18:0, 2-18:1, 3-16:1), ER membrane (r_2381), EC 2.3.1.20, 2.3.1.22, 2.3.1.26
   palmitoleoyl-CoA(4-) + diglyceride (1-18:0, 2-18:1) → CoA + triglyceride (1-18:0, 2-18:1, 3-16:1)  (endoplasmic reticulum membrane)
   Genes: ARE1 [YCR048W] or ARE2 [YNR019W] or DGA1 [YOR245C]
   Evidence: PMID 22345606

171. diacylglycerol acyltransferase (1-18:0, 2-18:1, 3-18:0), ER membrane (r_2389), EC 2.3.1.20, 2.3.1.22, 2.3.1.26
   stearoyl-CoA + diglyceride (1-18:0, 2-18:1) → CoA + triglyceride (1-18:0, 2-18:1, 3-18:0)  (endoplasmic reticulum membrane)
   Genes: ARE1 [YCR048W] or ARE2 [YNR019W] or DGA1 [YOR245C]
   Evidence: PMID 22345606

172. diacylglycerol acyltransferase (1-18:0, 2-18:1, 3-18:1), ER membrane (r_2397), EC 2.3.1.20, 2.3.1.22, 2.3.1.26
   oleoyl-CoA + diglyceride (1-18:0, 2-18:1) → CoA + triglyceride (1-18:0, 2-18:1, 3-18:1)  (endoplasmic reticulum membrane)
   Genes: ARE1 [YCR048W] or ARE2 [YNR019W] or DGA1 [YOR245C]
   Evidence: PMID 22345606

173. glycerol-3-phosphate acyltransferase (18:1), ER membrane (r_2311), EC 2.3.1.15, 2.3.1.42
   2 H+ + oleoyl-CoA + glycerol 3-phosphate → CoA + 1-acyl-sn-glycerol 3-phosphate (18:1)  (endoplasmic reticulum membrane)
   Genes: GPT2 [YKR067W]
   Evidence: PMID 22345606
   Note: model.S(1281,1003) curated (PR #222)

174. 1-acyl-sn-glycerol-3-phosphate acyltransferase (1-18:1, 2-16:1), ER membrane (r_2338), EC 2.3.1.23, 2.3.1.51
   palmitoleoyl-CoA(4-) + 1-acyl-sn-glycerol 3-phosphate (18:1) → CoA + phosphatidate (1-18:1, 2-16:1)  (endoplasmic reticulum membrane)
   Genes: ALE1 [YOR175C]
   Evidence: PMID 22345606

175. PA phosphatase (1-18:1, 2-16:1), ER membrane (r_2350), EC 3.1.3.4
   H2O + phosphatidate (1-18:1, 2-16:1) → 2 H+ + phosphate + diglyceride (1-18:1, 2-16:1)  (endoplasmic reticulum membrane)
   Genes: PAH1 [YMR165C]
   Evidence: PMID 22345606
   Note: model.S(1281,1042) curated (PR #222)

176. diacylglycerol acyltransferase (1-18:1, 2-16:1, 3-16:0), ER membrane (r_2374), EC 2.3.1.20, 2.3.1.22, 2.3.1.26
   palmitoyl-CoA + diglyceride (1-18:1, 2-16:1) → CoA + triglyceride (1-18:1, 2-16:1, 3-16:0)  (endoplasmic reticulum membrane)
   Genes: ARE1 [YCR048W] or ARE2 [YNR019W] or DGA1 [YOR245C]
   Evidence: PMID 22345606

177. diacylglycerol acyltransferase (1-18:1, 2-16:1, 3-16:1), ER membrane (r_2382), EC 2.3.1.20, 2.3.1.22, 2.3.1.26
   palmitoleoyl-CoA(4-) + diglyceride (1-18:1, 2-16:1) → CoA + triglyceride (1-18:1, 2-16:1, 3-16:1)  (endoplasmic reticulum membrane)
   Genes: ARE1 [YCR048W] or ARE2 [YNR019W] or DGA1 [YOR245C]
   Evidence: PMID 22345606

178. diacylglycerol acyltransferase (1-18:1, 2-16:1, 3-18:0), ER membrane (r_2390), EC 2.3.1.20, 2.3.1.22, 2.3.1.26
   stearoyl-CoA + diglyceride (1-18:1, 2-16:1) → CoA + triglyceride (1-18:1, 2-16:1, 3-18:0)  (endoplasmic reticulum membrane)
   Genes: ARE1 [YCR048W] or ARE2 [YNR019W] or DGA1 [YOR245C]
   Evidence: PMID 22345606

179. diacylglycerol acyltransferase (1-18:1, 2-16:1, 3-18:1), ER membrane (r_2398), EC 2.3.1.20, 2.3.1.22, 2.3.1.26
   oleoyl-CoA + diglyceride (1-18:1, 2-16:1) → CoA + triglyceride (1-18:1, 2-16:1, 3-18:1)  (endoplasmic reticulum membrane)
   Genes: ARE1 [YCR048W] or ARE2 [YNR019W] or DGA1 [YOR245C]
   Evidence: PMID 22345606

180. 1-acyl-sn-glycerol-3-phosphate acyltransferase (1-18:1, 2-18:1), ER membrane (r_2339), EC 2.3.1.23, 2.3.1.51
   oleoyl-CoA + 1-acyl-sn-glycerol 3-phosphate (18:1) → CoA + phosphatidate (1-18:1, 2-18:1)  (endoplasmic reticulum membrane)
   Genes: SLC1 [YDL052C] or ALE1 [YOR175C]
   Evidence: PMID 22345606

181. PA phosphatase (1-18:1, 2-18:1), ER membrane (r_2351), EC 3.1.3.4
   H2O + phosphatidate (1-18:1, 2-18:1) → 2 H+ + phosphate + diglyceride (1-18:1, 2-18:1)  (endoplasmic reticulum membrane)
   Genes: PAH1 [YMR165C]
   Evidence: PMID 22345606
   Note: model.S(1281,1043) curated (PR #222)

182. diacylglycerol acyltransferase (1-18:1, 2-18:1, 3-16:0), ER membrane (r_2375), EC 2.3.1.20, 2.3.1.22, 2.3.1.26
   palmitoyl-CoA + diglyceride (1-18:1, 2-18:1) → CoA + triglyceride (1-18:1, 2-18:1, 3-16:0)  (endoplasmic reticulum membrane)
   Genes: ARE1 [YCR048W] or ARE2 [YNR019W] or DGA1 [YOR245C]
   Evidence: PMID 22345606

183. diacylglycerol acyltransferase (1-18:1, 2-18:1, 3-16:1), ER membrane (r_2383), EC 2.3.1.20, 2.3.1.22, 2.3.1.26
   palmitoleoyl-CoA(4-) + diglyceride (1-18:1, 2-18:1) → CoA + triglyceride (1-18:1, 2-18:1, 3-16:1)  (endoplasmic reticulum membrane)
   Genes: ARE1 [YCR048W] or ARE2 [YNR019W] or DGA1 [YOR245C]
   Evidence: PMID 22345606

184. diacylglycerol acyltransferase (1-18:1, 2-18:1, 3-18:0), ER membrane (r_2391), EC 2.3.1.20, 2.3.1.22, 2.3.1.26
   stearoyl-CoA + diglyceride (1-18:1, 2-18:1) → CoA + triglyceride (1-18:1, 2-18:1, 3-18:0)  (endoplasmic reticulum membrane)
   Genes: ARE1 [YCR048W] or ARE2 [YNR019W] or DGA1 [YOR245C]
   Evidence: PMID 22345606

185. diacylglycerol acyltransferase (1-18:1, 2-18:1, 3-18:1), ER membrane (r_2399), EC 2.3.1.20, 2.3.1.22, 2.3.1.26
   oleoyl-CoA + diglyceride (1-18:1, 2-18:1) → CoA + triglyceride (1-18:1, 2-18:1, 3-18:1)  (endoplasmic reticulum membrane)
   Genes: ARE1 [YCR048W] or ARE2 [YNR019W] or DGA1 [YOR245C]
   Evidence: PMID 22345606

186. dihydroxyacetone phosphate acyltransferase (16:0), ER membrane (r_2312), EC 2.3.1.15, 2.3.1.42
   2 H+ + palmitoyl-CoA + dihydroxyacetone phosphate → CoA + acylglycerone phosphate (16:0)  (endoplasmic reticulum membrane)
   Genes: SCT1 [YBL011W] or GPT2 [YKR067W]
   Evidence: PMID 22345606
   Note: model.S(1281,1004) curated (PR #222)

187. dihydroxyacetone phosphate acyltransferase (16:1), ER membrane (r_2313), EC 2.3.1.15, 2.3.1.42
   2 H+ + palmitoleoyl-CoA(4-) + dihydroxyacetone phosphate → CoA + acylglycerone phosphate (16:1)  (endoplasmic reticulum membrane)
   Genes: SCT1 [YBL011W] or GPT2 [YKR067W]
   Evidence: PMID 22345606
   Note: model.S(1281,1005) curated (PR #222)

188. dihydroxyacetone phosphate acyltransferase (18:0), ER membrane (r_2314), EC 2.3.1.15, 2.3.1.42
   2 H+ + stearoyl-CoA + dihydroxyacetone phosphate → CoA + acylglycerone phosphate (18:0)  (endoplasmic reticulum membrane)
   Genes: GPT2 [YKR067W]
   Evidence: PMID 22345606
   Note: model.S(1281,1006) curated (PR #222)

189. dihydroxyacetone phosphate acyltransferase (18:1), ER membrane (r_2315), EC 2.3.1.15, 2.3.1.42
   2 H+ + oleoyl-CoA + dihydroxyacetone phosphate → CoA + acylglycerone phosphate (18:1)  (endoplasmic reticulum membrane)
   Genes: GPT2 [YKR067W]
   Evidence: PMID 22345606
   Note: model.S(1281,1007) curated (PR #222)

190. glycerol-3-phosphate acyltransferase (16:0), lipid particle (r_2316), EC 2.3.1.15, 2.3.1.42
   glycerol 3-phosphate [lipid particle] + 2 H+ [endoplasmic reticulum membrane] + palmitoyl-CoA [lipid particle] → CoA [lipid particle] + 1-acyl-sn-glycerol 3-phosphate (16:0) [lipid particle]
   Genes: GPT2 [YKR067W]
   Evidence: PMID 22345606
   Note: model.S(1281,1008) curated (PR #222)

191. 1-acyl-sn-glycerol-3-phosphate acyltransferase (1-16:0, 2-18:1), lipid particle (r_2340), EC 2.3.1.51, 3.1.1.3
   oleoyl-CoA + 1-acyl-sn-glycerol 3-phosphate (16:0) → CoA + phosphatidate (1-16:0, 2-18:1)  (lipid particle)
   Genes: SLC1 [YDL052C] or TGL4 [YKR089C] or TGL5 [YOR081C]
   Evidence: PMID 22345606

192. glycerol-3-phosphate acyltransferase (16:1), lipid particle (r_2317), EC 2.3.1.15, 2.3.1.42
   glycerol 3-phosphate [lipid particle] + 2 H+ [endoplasmic reticulum membrane] + palmitoleoyl-CoA(4-) [lipid particle] → CoA [lipid particle] + 1-acyl-sn-glycerol 3-phosphate (16:1) [lipid particle]
   Genes: GPT2 [YKR067W]
   Evidence: PMID 22345606
   Note: model.S(1281,1009) curated (PR #222)

193. 1-acyl-sn-glycerol-3-phosphate acyltransferase (1-16:1, 2-18:1), lipid particle (r_2341), EC 2.3.1.51, 3.1.1.3
   oleoyl-CoA + 1-acyl-sn-glycerol 3-phosphate (16:1) → CoA + phosphatidate (1-16:1, 2-18:1)  (lipid particle)
   Genes: SLC1 [YDL052C] or TGL4 [YKR089C] or TGL5 [YOR081C]
   Evidence: PMID 22345606

194. glycerol-3-phosphate acyltransferase (18:0), lipid particle (r_2318), EC 2.3.1.15, 2.3.1.42
   glycerol 3-phosphate [lipid particle] + 2 H+ [endoplasmic reticulum membrane] + stearoyl-CoA [lipid particle] → CoA [lipid particle] + 1-acyl-sn-glycerol 3-phosphate (18:0) [lipid particle]
   Genes: GPT2 [YKR067W]
   Evidence: PMID 22345606
   Note: model.S(1281,1010) curated (PR #222)

195. 1-acyl-sn-glycerol-3-phosphate acyltransferase (1-18:0, 2-18:1), lipid particle (r_2342), EC 2.3.1.51, 3.1.1.3
   oleoyl-CoA + 1-acyl-sn-glycerol 3-phosphate (18:0) → CoA + phosphatidate (1-18:0, 2-18:1)  (lipid particle)
   Genes: SLC1 [YDL052C] or TGL4 [YKR089C] or TGL5 [YOR081C]
   Evidence: PMID 22345606

196. glycerol-3-phosphate acyltransferase (18:1), lipid particle (r_2319), EC 2.3.1.15, 2.3.1.42
   glycerol 3-phosphate [lipid particle] + 2 H+ [endoplasmic reticulum membrane] + oleoyl-CoA [lipid particle] → CoA [lipid particle] + 1-acyl-sn-glycerol 3-phosphate (18:1) [lipid particle]
   Genes: GPT2 [YKR067W]
   Evidence: PMID 22345606
   Note: model.S(1281,1011) curated (PR #222)

197. 1-acyl-sn-glycerol-3-phosphate acyltransferase (1-18:1, 2-18:1), lipid particle (r_2343), EC 2.3.1.51, 3.1.1.3
   oleoyl-CoA + 1-acyl-sn-glycerol 3-phosphate (18:1) → CoA + phosphatidate (1-18:1, 2-18:1)  (lipid particle)
   Genes: SLC1 [YDL052C] or TGL4 [YKR089C] or TGL5 [YOR081C]
   Evidence: PMID 22345606

198. dihydroxyacetone phosphate acyltransferase (16:0), lipid particle (r_2320), EC 2.3.1.15, 2.3.1.42
   dihydroxyacetone phosphate + 2 H+ + palmitoyl-CoA → CoA + acylglycerone phosphate (16:0)  (lipid particle)
   Genes: GPT2 [YKR067W]
   Evidence: PMID 22345606
   Note: model.S(605,1012) curated (PR #222)

199. dihydroxyacetone phosphate acyltransferase (16:1), lipid particle (r_2321), EC 2.3.1.15, 2.3.1.42
   dihydroxyacetone phosphate + 2 H+ + palmitoleoyl-CoA(4-) → CoA + acylglycerone phosphate (16:1)  (lipid particle)
   Genes: GPT2 [YKR067W]
   Evidence: PMID 22345606
   Note: model.S(605,1013) curated (PR #222)

200. dihydroxyacetone phosphate acyltransferase (18:0), lipid particle (r_2322), EC 2.3.1.15, 2.3.1.42
   dihydroxyacetone phosphate + 2 H+ + stearoyl-CoA → CoA + acylglycerone phosphate (18:0)  (lipid particle)
   Genes: GPT2 [YKR067W]
   Evidence: PMID 22345606
   Note: model.S(605,1014) curated (PR #222)

201. dihydroxyacetone phosphate acyltransferase (18:1), lipid particle (r_2323), EC 2.3.1.15, 2.3.1.42
   dihydroxyacetone phosphate + 2 H+ + oleoyl-CoA → CoA + acylglycerone phosphate (18:1)  (lipid particle)
   Genes: GPT2 [YKR067W]
   Evidence: PMID 22345606
   Note: model.S(605,1015) curated (PR #222)

202. lysoPA phosphatase (16:0), cytoplasm (r_3240)
   H2O + 1-acyl-sn-glycerol 3-phosphate (16:0) → 2 H+ + phosphate + 1-monoglyceride (16:0)  (cytoplasm)
   Genes: PHM8 [YER037W]
   Evidence: PMID 22345606
   Note: model.S(601,1914) curated (PR #222)

203. lysoPA phosphatase (16:1), cytoplasm (r_3241)
   H2O + 1-acyl-sn-glycerol 3-phosphate (16:1) → 2 H+ + phosphate + 1-monoglyceride (16:1)  (cytoplasm)
   Genes: PHM8 [YER037W]
   Evidence: PMID 22345606
   Note: model.S(601,1915) curated (PR #222)

204. lysoPA phosphatase (18:0), cytoplasm (r_3242)
   H2O + 1-acyl-sn-glycerol 3-phosphate (18:0) → 2 H+ + phosphate + 1-monoglyceride (18:0)  (cytoplasm)
   Genes: PHM8 [YER037W]
   Evidence: PMID 22345606
   Note: model.S(601,1916) curated (PR #222)

205. lysoPA phosphatase (18:1), cytoplasm (r_3243)
   H2O + 1-acyl-sn-glycerol 3-phosphate (18:1) → 2 H+ + phosphate + 1-monoglyceride (18:1)  (cytoplasm)
   Genes: PHM8 [YER037W]
   Evidence: PMID 22345606
   Note: model.S(601,1917) curated (PR #222)

206. lysoPA phosphatase (16:0), vacuolar membrane (r_3244), EC 3.1.3.4, 3.1.3.81
   H2O + 1-acyl-sn-glycerol 3-phosphate (16:0) → phosphate + 2 H+ + 1-monoglyceride (16:0)  (vacuolar membrane)
   Genes: DPP1 [YDR284C]
   Evidence: PMID 22345606
   Note: model.S(1658,1918) curated (PR #222)

207. lysoPA phosphatase (16:1), vacuolar membrane (r_3245), EC 3.1.3.4, 3.1.3.81
   H2O + 1-acyl-sn-glycerol 3-phosphate (16:1) → phosphate + 2 H+ + 1-monoglyceride (16:1)  (vacuolar membrane)
   Genes: DPP1 [YDR284C]
   Evidence: PMID 22345606
   Note: model.S(1658,1919) curated (PR #222)

208. lysoPA phosphatase (18:0), vacuolar membrane (r_3246), EC 3.1.3.4, 3.1.3.81
   H2O + 1-acyl-sn-glycerol 3-phosphate (18:0) → phosphate + 2 H+ + 1-monoglyceride (18:0)  (vacuolar membrane)
   Genes: DPP1 [YDR284C]
   Evidence: PMID 22345606
   Note: model.S(1658,1920) curated (PR #222)

209. lysoPA phosphatase (18:1), vacuolar membrane (r_3247), EC 3.1.3.4, 3.1.3.81
   H2O + 1-acyl-sn-glycerol 3-phosphate (18:1) → phosphate + 2 H+ + 1-monoglyceride (18:1)  (vacuolar membrane)
   Genes: DPP1 [YDR284C]
   Evidence: PMID 22345606
   Note: model.S(1658,1921) curated (PR #222)

210. lysoPA phosphatase (16:0), Golgi membrane (r_3248), EC 3.1.3.-, 3.1.3.4
   H2O + 1-acyl-sn-glycerol 3-phosphate (16:0) → phosphate + 2 H+ + 1-monoglyceride (16:0)  (Golgi membrane)
   Genes: LPP1 [YDR503C]
   Evidence: PMID 22345606
   Note: model.S(1640,1922) curated (PR #222)

211. lysoPA phosphatase (16:1), Golgi membrane (r_3249), EC 3.1.3.-, 3.1.3.4
   H2O + 1-acyl-sn-glycerol 3-phosphate (16:1) → phosphate + 2 H+ + 1-monoglyceride (16:1)  (Golgi membrane)
   Genes: LPP1 [YDR503C]
   Evidence: PMID 22345606
   Note: model.S(1640,1923) curated (PR #222)

212. lysoPA phosphatase (18:0), Golgi membrane (r_3250), EC 3.1.3.-, 3.1.3.4
   H2O + 1-acyl-sn-glycerol 3-phosphate (18:0) → phosphate + 2 H+ + 1-monoglyceride (18:0)  (Golgi membrane)
   Genes: LPP1 [YDR503C]
   Evidence: PMID 22345606
   Note: model.S(1640,1924) curated (PR #222)

213. lysoPA phosphatase (18:1), Golgi membrane (r_3251), EC 3.1.3.-, 3.1.3.4
   H2O + 1-acyl-sn-glycerol 3-phosphate (18:1) → phosphate + 2 H+ + 1-monoglyceride (18:1)  (Golgi membrane)
   Genes: LPP1 [YDR503C]
   Evidence: PMID 22345606
   Note: model.S(1640,1925) curated (PR #222)

214. DAG lipase (1-16:0, 2-18:1), mitochondrion (r_3304), EC 3.1.1.3
   H2O + diglyceride (1-16:0, 2-18:1) → H+ + 1-monoglyceride (16:0) + oleate  (mitochondrion)
   Genes: TGL2 [YDR058C]
   Evidence: PMID 22345606

215. DAG lipase (1-16:1, 2-18:1), mitochondrion (r_3305), EC 3.1.1.3
   H2O + diglyceride (1-16:1, 2-18:1) → H+ + oleate + 1-monoglyceride (16:1)  (mitochondrion)
   Genes: TGL2 [YDR058C]
   Evidence: PMID 22345606

216. DAG lipase (1-18:0, 2-18:1), mitochondrion (r_3306), EC 3.1.1.3
   H2O + diglyceride (1-18:0, 2-18:1) → H+ + oleate + 1-monoglyceride (18:0)  (mitochondrion)
   Genes: TGL2 [YDR058C]
   Evidence: PMID 22345606

217. DAG lipase (1-18:1, 2-18:1), mitochondrion (r_3307), EC 3.1.1.3
   H2O + diglyceride (1-18:1, 2-18:1) → H+ + oleate + 1-monoglyceride (18:1)  (mitochondrion)
   Genes: TGL2 [YDR058C]
   Evidence: PMID 22345606

218. PC phospholipase A2 (1-16:0, 2-16:1), lipid particle (r_3316), EC 3.1.1.3
   H2O + phosphatidylcholine (1-16:0, 2-16:1) → H+ + palmitoleate + 1-acylglycerophosphocholine (16:0)  (lipid particle)
   Genes: TGL4 [YKR089C]
   Evidence: PMID 22345606

219. PC phospholipase A2 (1-16:1, 2-16:1), lipid particle (r_3317), EC 3.1.1.3
   H2O + phosphatidylcholine (1-16:1, 2-16:1) → H+ + palmitoleate + 1-acylglycerophosphocholine (16:1)  (lipid particle)
   Genes: TGL4 [YKR089C]
   Evidence: PMID 22345606

220. PC phospholipase A2 (1-18:0, 2-16:1), lipid particle (r_3318), EC 3.1.1.3
   H2O + phosphatidylcholine (1-18:0, 2-16:1) → H+ + palmitoleate + 1-acylglycerophosphocholine (18:0)  (lipid particle)
   Genes: TGL4 [YKR089C]
   Evidence: PMID 22345606

221. PC phospholipase A2 (1-18:1, 2-16:1), lipid particle (r_3319), EC 3.1.1.3
   H2O + phosphatidylcholine (1-18:1, 2-16:1) → H+ + palmitoleate + 1-acylglycerophosphocholine (18:1)  (lipid particle)
   Genes: TGL4 [YKR089C]
   Evidence: PMID 22345606

222. PC phospholipase A2 (1-16:0, 2-18:1), lipid particle (r_3320), EC 3.1.1.3
   H2O + phosphatidylcholine (1-16:0, 2-18:1) → H+ + oleate + 1-acylglycerophosphocholine (16:0)  (lipid particle)
   Genes: TGL4 [YKR089C]
   Evidence: PMID 22345606

223. PC phospholipase A2 (1-16:1, 2-18:1), lipid particle (r_3321), EC 3.1.1.3
   H2O + phosphatidylcholine (1-16:1, 2-18:1) → H+ + oleate + 1-acylglycerophosphocholine (16:1)  (lipid particle)
   Genes: TGL4 [YKR089C]
   Evidence: PMID 22345606

224. PC phospholipase A2 (1-18:0, 2-18:1), lipid particle (r_3322), EC 3.1.1.3
   H2O + phosphatidylcholine (1-18:0, 2-18:1) → H+ + oleate + 1-acylglycerophosphocholine (18:0)  (lipid particle)
   Genes: TGL4 [YKR089C]
   Evidence: PMID 22345606

225. PC phospholipase A2 (1-18:1, 2-18:1), lipid particle (r_3323), EC 3.1.1.3
   H2O + phosphatidylcholine (1-18:1, 2-18:1) → H+ + oleate + 1-acylglycerophosphocholine (18:1)  (lipid particle)
   Genes: TGL4 [YKR089C]
   Evidence: PMID 22345606

226. PE phospholipase A2 (1-16:0, 2-16:1), lipid particle (r_3324), EC 3.1.1.3
   H2O + phosphatidylethanolamine (1-16:0, 2-16:1) → H+ + palmitoleate + 1-acylglycerophosphoethanolamine (16:0)  (lipid particle)
   Genes: TGL4 [YKR089C]
   Evidence: PMID 22345606

227. lysoPE (1-16:0) oleoyl-CoA acyltransferase, lipid particle (r_3312), EC 3.1.1.3
   oleoyl-CoA + 1-acylglycerophosphoethanolamine (16:0) → CoA + phosphatidylethanolamine (1-16:0, 2-18:1)  (lipid particle)
   Genes: TGL3 [YMR313C]
   Evidence: PMID 20016004

228. PE phospholipase A2 (1-16:0, 2-18:1), lipid particle (r_3328), EC 3.1.1.3
   H2O + phosphatidylethanolamine (1-16:0, 2-18:1) → H+ + oleate + 1-acylglycerophosphoethanolamine (16:0)  (lipid particle)
   Genes: TGL4 [YKR089C]
   Evidence: PMID 22345606

229. PE phospholipase A2 (1-16:1, 2-16:1), lipid particle (r_3325), EC 3.1.1.3
   H2O + phosphatidylethanolamine (1-16:1, 2-16:1) → H+ + palmitoleate + 1-acylglycerophosphoethanolamine (16:1)  (lipid particle)
   Genes: TGL4 [YKR089C]
   Evidence: PMID 22345606

230. lysoPE (1-16:1) oleoyl-CoA acyltransferase, lipid particle (r_3313), EC 3.1.1.3
   oleoyl-CoA + 1-acylglycerophosphoethanolamine (16:1) → CoA + phosphatidylethanolamine (1-16:1, 2-18:1)  (lipid particle)
   Genes: TGL3 [YMR313C]
   Evidence: PMID 20016004